Curated chemical-gene interactions, Comparative Toxicogenomics Database
Organism: Homo sapiens

The compound results in decreased expression of mRNA:
- ANLN, CCNB1, CCNE2, CDC6, CDK1, CDKN3, DIAPH3, HMMR (PMID 23940584)

The compound results in increased expression of mRNA:
- ALDH3A1, KITLG (PMID 23940584)

Compound: sparstolonin B (MeSH C561322)
